Kinetic measurements of one enzymatic reaction
Escherichia coli: Hydrolysing N-glycosyl compounds (EC 3.2.2), phnI (P16687). Source: Intermediates in the transformation of phosphonates to phosphate by bacteria (PMID 22089136).
  forward direction; rate law Michaelis-Menten; recombinant; pH 8.5, 30 °C; kcat/Km(GDP) 1000 ± 100 M^-1 s^-1, kcat 0.2 ± 0.02 s^-1, concentration(GDP) 0 to 0.0003 M, concentration(unknown compound) 5e-07 M, Km(GDP) 0.000225 ± 3.7e-05 M

Reaction: H2O + GDP <-> Guanine + D-Ribose 5-diphosphate (SABIO-RK)